Amino-acid degradation in Tractidigestivibacter scatoligenes (Olsenella scatoligenes)

Class: Amino-acid degradation

Member: Indoleacetate decarboxylase, gene AUL39_03420, UniProt A0A100YXA1, EC 4.1.1.115
  (indol-3-yl)acetate + H(+) => skatole + CO2 [RHEA:59216] PMID:30310076
  Function: Glycyl radical enzyme that catalyzes the terminal step of tryptophan fermentation, the decarboxylation of indoleacetate to form skatole, a malodorous compound that contributes to the characteristic smell of animal feces (PubMed:30310076). No activity is detected with phenylacetate or p-hydroxyphenylacetate as substrates, indicating high substrate specificity (PubMed:30310076).
  Evidence for the pathway: curator inference (PMID:30310076)
